Reaction: a [ubiquitin] C-terminal glycine + a [protein]-L-lysine = N6-monoubiquitinyl-[protein]-L-lysine + H2O
Not balanced or not checked.
Compounds:
- a [ubiquitin] C-terminal glycine (MNXM147965; metacycM:Ubiquitin-C-Terminal-Glycine), C2H3NO2*, charge -1, SMILES [*]NCC(=O)[O-]
- a [protein]-L-lysine (MNXM729235; metacycM:Protein-L-lysine), C6H13N2O*2, charge 1, SMILES [*]N[C@@H](CCCC[NH3+])C([*])=O
- N6-monoubiquitinyl-[protein]-L-lysine (MNXM6407; chebi:134522), C8H14N3O2*3, charge 0, SMILES [*]NCC(=O)NCCCC[C@H](N[*])C([*])=O
- H2O (WATER; mnx:WATER), H2O, charge 0, SMILES [H]O[H]

The same reaction in each source database:
- MetaCyc: a [protein]-N6-monoubiquitinyl-L-lysine + H2O => a [protein]-L-lysine + a [ubiquitin] C-terminal glycine

Names: ubiquitinyl hydrolase 1
EC numbers: 3.4.19.12 (ubiquitinyl hydrolase 1)
Source identifiers: MetaCyc 3.4.19.12-RXN
MetaNetX MNXR115464
